Scimp (SLP adaptor and CSK interacting membrane protein)
Mus musculus, PhosphoSitePlus regulatory sites

Protein type: Membrane protein, integral
UniProt: Q3UU41

Modified sites with a known effect (3):
- Y58 phosphorylation: GRDEEKMyENVLNSS | domain SCIMP | function: molecular association, regulation | process: transcription, induced | protein binding: GRB2 (induced); TLR4 (induced); CSK (induced); TLR2 (induced); BLNK (induced); TLR1 (induced); TLR3 (induced) | PMID 34496234; 35337798
- Y96 phosphorylation: PRQPSAWySSVKKVR | domain SCIMP | function: molecular association, regulation | process: transcription, induced | protein binding: GRB2 (induced); TLR4 (induced); CSK (induced); Syk (induced); TLR2 (induced); BLNK (induced); TLR3 (induced); TLR1 (induced) | PMID 34496234; 35337798
- Y120 phosphorylation: STEPENDyDDVEIPA | domain SCIMP | function: molecular association, regulation | process: transcription, induced | protein binding: GRB2 (induced); TLR4 (induced); CSK (induced); Syk (induced); TLR2 (induced); BLNK (induced); TLR3 (induced); TLR1 (induced) | PMID 34496234; 35337798
